Organism: Homo sapiens
Source: CollecTRI2
Regulator class: candidate transcription cofactor
Content: signed links from curated resources and from text mining of abstracts (ExTRI2); counts in brackets are statements of an increase or a decrease

Activated targets (11):
- CCNL2 (cyclin L2): ExTRI2; PMID 34899822
- MEIS1 (Meis homeobox 1): ExTRI2; PMID 31574286
- XIAP (X-linked inhibitor of apoptosis): ExTRI2; PMID 35819261
- PIK3C2A (phosphatidylinositol-4-phosphate 3-kinase catalytic subunit type 2 alpha): ExTRI2; PMID 37596251
- MCL1 (MCL1 apoptosis regulator, BCL2 family member): ExTRI2; PMID 35819261
- CDC25A (cell division cycle 25A): ExTRI2; PMID 31574286
- CFLAR (CASP8 and FADD like apoptosis regulator): ExTRI2; PMID 35819261
- IKZF3 (IKAROS family zinc finger 3): ExTRI2; PMID 38018448
- RUNX2 (RUNX family transcription factor 2): ExTRI2; PMID 31574286
- MYC (MYC proto-oncogene, bHLH transcription factor): ExTRI2; PMID 31574286
- BCL2 (BCL2 apoptosis regulator): ExTRI2; PMID 31574286

Repressed targets (2):
- CDKN1A (cyclin dependent kinase inhibitor 1A): ExTRI2; PMID 31216022
- TP53 (tumor protein p53): ExTRI2; PMID 31216022

Targets with no sign in the literature, given a positive sign by the database's default rules (24):
- ANKRD37 (ankyrin repeat domain 37): IntAct; PMID 23746844
- BACH1 (BTB domain and CNC homolog 1): ExTRI2; PMID 35844237
- CCNA2 (cyclin A2): ExTRI2; PMID 34794761
- CCNB1 (cyclin B1): ExTRI2; PMID 34794761
- CDK1 (cyclin dependent kinase 1): ExTRI2; PMID 34794761
- CLOCK (clock circadian regulator): ExTRI2; PMID 35844237
- E2F6 (E2F transcription factor 6): ExTRI2; PMID 35844237
- HIF1A (hypoxia inducible factor 1 subunit alpha): ExTRI2; PMID 35844237
- HMGA2 (high mobility group AT-hook 2): ExTRI2; PMID 34284697
- HNRNPH1 (heterogeneous nuclear ribonucleoprotein H1): IntAct; PMID 23663783
- MAGI1 (membrane associated guanylate kinase, WW and PDZ domain containing 1): IntAct; PMID 23746844
- MAP4K4 (mitogen-activated protein kinase kinase kinase kinase 4): ExTRI2; PMID 38084701
- MDM2 (MDM2 proto-oncogene): ExTRI2; PMID 31885751
- PER2 (period circadian regulator 2): ExTRI2; PMID 35844237
- SGK1 (serum/glucocorticoid regulated kinase 1): IntAct; PMID 27451907
- STC2 (stanniocalcin 2): IntAct; PMID 23746844
- SYNJ2 (synaptojanin 2): ExTRI2; PMID 33641617
- TLR9 (toll like receptor 9): ExTRI2; PMID 27658294
- TNF (tumor necrosis factor): IntAct; PMID 20237317
- UHMK1 (U2AF homology motif kinase 1): IntAct; PMID 23746844
- VIM (vimentin): IntAct; PMID 23663783
- WNT6 (Wnt family member 6): ExTRI2; PMID 27548314
- ZIC1 (Zic family zinc finger 1): ExTRI2; PMID 27548314
- ZIC4 (Zic family zinc finger 4): ExTRI2; PMID 27548314

Regulator: POLR2A (RNA polymerase II subunit A)
